galactolipid biosynthesis II

23 reactions in ModelSEED biochemistry, ordered through shared intermediates.

1. UDP-galactose-dependent digalactosyldiacylglycerol synthase (rxn22688): UDP-galactose + 1-(9Z-octadecenoyl)-2-hexadecanoyl-3-O-beta-D-galactosyl-sn-glycerol <=> UDP + H+ + 1-18:1-2-16:0-digalactosyldiacylglycerol. EC 2.4.1.241; dG'0 -2.4 +/- 0.6 kcal/mol (eQuilibrator)
2. UDP-galactose-dependent digalactosyldiacylglycerol synthase (rxn22689): UDP-galactose + 1-(9Z,12Z-octadecadienoyl)-2-(7Z,10Z-hexadecadienoyl)-3-O-beta-D-galactosyl-sn-glycerol <=> UDP + H+ + 1-(9Z,12Z-octadecadienoyl)-2-(7Z,10Z-hexadecadienoyl)-3-O-[alpha-D-galactosyl-(1->6)-O-beta-D-galactosyl]-sn-glycerol. EC 2.4.1.241; dG'0 -2.4 +/- 0.6 kcal/mol (eQuilibrator)
3. UDP-galactose-dependent digalactosyldiacylglycerol synthase (rxn22690): UDP-galactose + 1-(9Z,12Z,15Z-octadecatrienoyl)-2-(7Z,10Z,13Z-hexadecatrienoyl)-3-O-beta-D-galactosyl-sn-glycerol <=> UDP + H+ + 1-(9Z,12Z,15Z-octadecatrienoyl)-2-(7Z,10Z,13Z-hexadecatrienoyl)-3-O-[alpha-D-galactosyl-(1->6)-O-beta-D-galactosyl]-sn-glycerol. EC 2.4.1.241; dG'0 -2.4 +/- 0.6 kcal/mol (eQuilibrator)
4. UDP-galactose-dependent digalactosyldiacylglycerol synthase (rxn22691): UDP-galactose + 1-(9Z,12Z-octadecadienoyl)-2-hexadecanoyl-3-O-beta-D-galactosyl-sn-glycerol <=> UDP + H+ + 1-18:2-2-16:0-digalactosyldiacylglycerol. EC 2.4.1.241; dG'0 -2.4 +/- 0.6 kcal/mol (eQuilibrator)
5. UDP-galactose-dependent digalactosyldiacylglycerol synthase (rxn22692): UDP-galactose + 1-(9Z,12Z,15Z-octadecatrienoyl)-2-hexadecanoyl-3-O-beta-D-galactosyl-sn-glycerol <=> UDP + H+ + 1-18:3-2-16:0-digalactosyldiacylglycerol. EC 2.4.1.241; dG'0 -2.4 +/- 0.6 kcal/mol (eQuilibrator)
6. UDP-galactose-dependent digalactosyldiacylglycerol synthase (rxn22693): UDP-galactose + 1-(9Z,12Z,15Z-octadecatrienoyl)-2-(7Z-hexadecenoyl)-3-O-beta-D-galactosyl-sn-glycerol <=> UDP + H+ + 1-(9Z,12Z,15Z-octadecatrienoyl)-2-(7Z-hexadecenoyl)-3-O-[alpha-D-galactosyl-(1->6)-O-beta-D-galactosyl]-sn-glycerol. EC 2.4.1.241; dG'0 -2.4 +/- 0.6 kcal/mol (eQuilibrator)
7. UDP-galactose-dependent digalactosyldiacylglycerol synthase (rxn22694): UDP-galactose + 1-(9Z,12Z,15Z-octadecatrienoyl)-2-(7Z,10Z-hexadecadienoyl)-3-O-beta-D-galactosyl-sn-glycerol <=> UDP + H+ + 1-(9Z,12Z,15Z-octadecatrienoyl)-2-(7Z,10Z-hexadecadienoyl)-3-O-[alpha-D-galactosyl-(1->6)-O-beta-D-galactosyl]-sn-glycerol. EC 2.4.1.241; dG'0 -2.4 +/- 0.6 kcal/mol (eQuilibrator)
8. UDP-galactose-dependent digalactosyldiacylglycerol synthase (rxn22695): UDP-galactose + 1-(9Z,12Z-octadecadienoyl)-2-(7Z,10Z,13Z-hexadecatrienoyl)-3-O-beta-D-galactosyl-sn-glycerol <=> UDP + H+ + 1-(9Z,12Z-octadecadienoyl)-2-(7Z,10Z,13Z-hexadecatrienoyl)-3-O-[alpha-D-galactosyl-(1->6)-O-beta-D-galactosyl]-sn-glycerol. EC 2.4.1.241; dG'0 -2.4 +/- 0.6 kcal/mol (eQuilibrator)
9. UDP-galactose-dependent digalactosyldiacylglycerol synthase (rxn22696): UDP-galactose + 1-18:0-2-18:1-monogalactosyldiacylglycerol <=> UDP + H+ + 1-18:0-2-18:1-digalactosyldiacylglycerol. EC 2.4.1.241; dG'0 -2.4 +/- 0.6 kcal/mol (eQuilibrator)
10. UDP-galactose-dependent digalactosyldiacylglycerol synthase (rxn22697): UDP-galactose + 1-18:0-2-18:2-monogalactosyldiacylglycerol <=> UDP + H+ + 1-18:0-2-18:2-digalactosyldiacylglycerol. EC 2.4.1.241; dG'0 -2.4 +/- 0.6 kcal/mol (eQuilibrator)
11. UDP-galactose-dependent digalactosyldiacylglycerol synthase (rxn22698): UDP-galactose + 1,2-(9Z-octadecenoyl)-3-O-beta-D-galactosyl-sn-glycerol <=> UDP + H+ + 1,2(9Z-octadecenoyl)-3-O-[alpha-D-galactosyl-(1->6)-O-beta-D-galactosyl]-sn-glycerol. EC 2.4.1.241; dG'0 -2.4 +/- 0.6 kcal/mol (eQuilibrator)
12. UDP-galactose-dependent digalactosyldiacylglycerol synthase (rxn22699): UDP-galactose + 1-18:0-2-18:3-monogalactosyldiacylglycerol <=> UDP + H+ + 1-18:0-2-18:3-digalactosyldiacylglycerol. EC 2.4.1.241; dG'0 -2.4 +/- 0.6 kcal/mol (eQuilibrator)
13. UDP-galactose-dependent digalactosyldiacylglycerol synthase (rxn22700): UDP-galactose + 1-(9Z-octadecenoyl)-2-(9Z,12Z-octadecadienoyl)-3-O-beta-D-galactosyl-sn-glycerol <=> UDP + H+ + 1-(9Z-octadecenoyl)-2-(9Z,12Z-octadecadienoyl)-3-O-[alpha-D-galactosyl-(1->6)-O-beta-D-galactosyl]-sn-glycerol. EC 2.4.1.241; dG'0 -2.4 +/- 0.6 kcal/mol (eQuilibrator)
14. UDP-galactose-dependent digalactosyldiacylglycerol synthase (rxn22701): UDP-galactose + 1-(9Z-octadecenoyl)-2-(9Z,12Z,15Z-octadecatrienoyl)-3-O-beta-D-galactosyl-sn-glycerol <=> UDP + H+ + 1-(9Z-octadecenoyl)-2-(9Z,12Z,15Z-octadecatrienoyl)-3-O-[alpha-D-galactosyl-(1->6)-O-beta-D-galactosyl]-sn-glycerol. EC 2.4.1.241; dG'0 -2.4 +/- 0.6 kcal/mol (eQuilibrator)
15. UDP-galactose-dependent digalactosyldiacylglycerol synthase (rxn22702): UDP-galactose + 1-20:0-2-18:3-monogalactosyldiacylglycerol <=> UDP + H+ + 1-20:0-2-18:3-digalactosyldiacylglycerol. EC 2.4.1.241; dG'0 -2.4 +/- 0.6 kcal/mol (eQuilibrator)
16. UDP-galactose-dependent digalactosyldiacylglycerol synthase (rxn22703): UDP-galactose + 1-(11Z-eicosenoyl)-2-(9Z,12Z-octadecadienoyl)-3-O-beta-D-galactosyl-sn-glycerol <=> UDP + H+ + 1-(11Z-eicosenoyl)-2-(9Z,12Z-octadecadienoyl)-3-O-[alpha-D-galactosyl-(1->6)-O-beta-D-galactosyl]-sn-glycerol. EC 2.4.1.241; dG'0 -2.4 +/- 0.6 kcal/mol (eQuilibrator)
17. UDP-galactose-dependent digalactosyldiacylglycerol synthase (rxn22704): UDP-galactose + 1-(11Z-eicosenoyl)-2-(9Z,12Z,15Z-octadecatrienoyl)-3-O-beta-D-galactosyl-sn-glycerol <=> UDP + H+ + 1-(11Z-eicosenoyl)-2-(9Z,12Z,15Z-octadecatrienoyl)-3-O-[alpha-D-galactosyl-(1->6)-O-beta-D-galactosyl]-sn-glycerol. EC 2.4.1.241; dG'0 -2.4 +/- 0.6 kcal/mol (eQuilibrator)
18. UDP-galactose-dependent digalactosyldiacylglycerol synthase (rxn22705): UDP-galactose + 1-(11Z,14Z-eicosadienoyl)-2-(9Z,12Z-octadecadienoyl)-3-O-beta-D-galactosyl-sn-glycerol <=> UDP + H+ + 1-(11Z,14Z-eicosadienoyl)-2-(9Z,12Z-octadecadienoyl)-3-O-[alpha-D-galactosyl-(1->6)-O-beta-D-galactosyl]-sn-glycerol. EC 2.4.1.241; dG'0 -2.4 +/- 0.6 kcal/mol (eQuilibrator)
19. UDP-galactose-dependent digalactosyldiacylglycerol synthase (rxn22706): UDP-galactose + 1-(11Z,14Z-eicosadienoyl)-2-(9Z,12Z,15Z-octadecatrienoyl)-3-O-beta-D-galactosyl-sn-glycerol <=> UDP + H+ + 1-(11Z,14Z-eicosadienoyl)-2-(9Z,12Z,15Z-octadecatrienoyl)-3-O-[alpha-D-galactosyl-(1->6)-O-beta-D-galactosyl]-sn-glycerol. EC 2.4.1.241; dG'0 -2.4 +/- 0.6 kcal/mol (eQuilibrator)
20. UDP-galactose-dependent digalactosyldiacylglycerol synthase (rxn22707): UDP-galactose + 1-(11Z,14Z,17Z-eicosatrienoyl)-2-(9Z,12Z,15Z-octadecatrienoyl)-3-O-beta-D-galactosyl-sn-glycerol <=> UDP + H+ + 1-(11Z,14Z,17Z-eicosatrienoyl)-2-(9Z,12Z,15Z-octadecatrienoyl)-3-O-[alpha-D-galactosyl-(1->6)-O-beta-D-galactosyl]-sn-glycerol. EC 2.4.1.241; dG'0 -2.4 +/- 0.6 kcal/mol (eQuilibrator)
21. unnamed reaction (rxn46066): Glcbeta1->3acyl2Gro <=> D-Galactosyl-12-diacyl-glycerols. EC 5.1.3.34
22. UDP-galactose-dependent digalactosyldiacylglycerol synthase (rxn22687): UDP-galactose + D-Galactosyl-12-diacyl-glycerols <=> UDP + H+ + Galactosyl-galactosyl-diacyl-glycerols. EC 2.4.1.241
23. unnamed reaction (rxn46854): D-Galactosyl-12-diacyl-glycerols + UDP-D-galactopyranose <=> UDP + H+ + Galactosyl-galactosyl-diacyl-glycerols

Classes: Glycolipid Biosynthesis; Fatty Acid and Lipid Biosynthesis